MNXR119791: sn-2 palmitoyl-lipid 9-desaturase

Reaction: a 1-acyl-2-palmitoleoyl-sn-glycerol 3-phosphate + 2 an oxidized ferredoxin [iron-sulfur] cluster + 2 H2O = 2 a reduced ferredoxin [iron-sulfur] cluster + O2 + 1-acyl-2-hexadecanoyl-sn-glycero-3-phosphate
Not balanced or not checked.
EC numbers: 1.14.19.27 (sn-2 palmitoyl-lipid 9-desaturase)

The same reaction in each source database:
- MetaCyc RXN-16035: a 1-acyl-2-palmitoyl-sn-glycerol 3-phosphate + 2 a reduced ferredoxin [iron-sulfur] cluster + dioxygen + 2 H+ => a 1-acyl-2-palmitoleoyl-sn-glycerol 3-phosphate + 2 an oxidized ferredoxin [iron-sulfur] cluster + 2 H2O
